cMYC-ATPase-helicase complex

Organism: Homo sapiens

Subunits:
Actin-like protein 6A (ACTL6A, UniProt O96019). Involved in transcriptional activation and repression of select genes by chromatin remodeling (alteration of DNA-nucleosome topology). Required for maximal ATPase activity of SMARCA4/BRG1/BAF190A and for association of the SMARCA4/BRG1/BAF190A containing remodeling complex BAF with chromatin/nuclear matrix. Belongs to the neural progenitors-specific chromatin remodeling complex (npBAF complex) and is required for the proliferation of neural progenitors. During neural development a switch from a stem/progenitor to a post-mitotic chromatin remodeling mechanism occurs as neurons exit the cell cycle and become committed to their adult state. The transition from proliferating neural stem/progenitor cells to post-mitotic neurons requires a switch in subunit composition of the npBAF and nBAF complexes. As neural progenitors exit mitosis and differentiate into neurons, npBAF complexes which contain ACTL6A/BAF53A and PHF10/BAF45A, are exchanged for homologous alternative ACTL6B/BAF53B and DPF1/BAF45B or DPF3/BAF45C subunits in neuron-specific complexes (nBAF). The npBAF complex is essential for the self-renewal/proliferative capacity of the multipotent neural stem cells. The nBAF complex along with CREST plays a role regulating the activity of genes essential for dendrite growth (By similarity). Component of the NuA4 histone acetyltransferase (HAT) complex which is involved in transcriptional activation of select genes principally by acetylation of nucleosomal histones H4 and H2A. This modification may both alter nucleosome - DNA interactions and promote interaction of the modified histones with other proteins which positively regulate transcription. This complex may be required for the activation of transcriptional programs associated with oncogene and proto-oncogene mediated growth induction, tumor suppressor mediated growth arrest and replicative senescence, apoptosis, and DNA repair. NuA4 may also play a direct role in DNA repair when recruited to sites of DNA damage. Putative core component of the chromatin remodeling INO80 complex which is involved in transcriptional regulation, DNA replication and probably DNA repair.
Myc proto-oncogene protein (MYC, UniProt P01106). Transcription factor that binds DNA in a non-specific manner, yet also specifically recognizes the core sequence 5'-CAC[GA]TG-3'. Activates the transcription of growth-related genes.
RuvB-like 1 (RUVBL1, UniProt Q9Y265), EC 3.6.4.12. Possesses single-stranded DNA-stimulated ATPase and ATP-dependent DNA helicase (3' to 5') activity; hexamerization is thought to be critical for ATP hydrolysis and adjacent subunits in the ring-like structure contribute to the ATPase activity. Component of the NuA4 histone acetyltransferase complex which is involved in transcriptional activation of select genes principally by acetylation of nucleosomal histones H4 and H2A. This modification may both alter nucleosome - DNA interactions and promote interaction of the modified histones with other proteins which positively regulate transcription. This complex may be required for the activation of transcriptional programs associated with oncogene and proto-oncogene mediated growth induction, tumor suppressor mediated growth arrest and replicative senescence, apoptosis, and DNA repair. The NuA4 complex ATPase and helicase activities seem to be, at least in part, contributed by the association of RUVBL1 and RUVBL2 with EP400. NuA4 may also play a direct role in DNA repair when recruited to sites of DNA damage. Proposed core component of the chromatin remodeling INO80 complex which is involved in transcriptional regulation, DNA replication and probably DNA repair. Plays an essential role in oncogenic transformation by MYC and also modulates transcriptional activation by the LEF1/TCF1-CTNNB1 complex. Essential for cell proliferation. May be able to bind plasminogen at cell surface and enhance plasminogen activation.
RuvB-like 2 (RUVBL2, UniProt Q9Y230), EC 3.6.4.12. Possesses single-stranded DNA-stimulated ATPase and ATP-dependent DNA helicase (5' to 3') activity; hexamerization is thought to be critical for ATP hydrolysis and adjacent subunits in the ring-like structure contribute to the ATPase activity. Component of the NuA4 histone acetyltransferase complex which is involved in transcriptional activation of select genes principally by acetylation of nucleosomal histones H4 and H2A. This modification may both alter nucleosome - DNA interactions and promote interaction of the modified histones with other proteins which positively regulate transcription. This complex may be required for the activation of transcriptional programs associated with oncogene and proto-oncogene mediated growth induction, tumor suppressor mediated growth arrest and replicative senescence, apoptosis, and DNA repair. The NuA4 complex ATPase and helicase activities seem to be, at least in part, contributed by the association of RUVBL1 and RUVBL2 with EP400. NuA4 may also play a direct role in DNA repair when recruited to sites of DNA damage. Proposed core component of the chromatin remodeling INO80 complex which is involved in transcriptional regulation, DNA replication and probably DNA repair. Plays an essential role in oncogenic transformation by MYC and also modulates transcriptional activation by the LEF1/TCF1-CTNNB1 complex. May also inhibit the transcriptional activity of ATF2.
Transformation/transcription domain-associated protein (TRRAP, UniProt Q9Y4A5). Adapter protein, which is found in various multiprotein chromatin complexes with histone acetyltransferase activity (HAT), which gives a specific tag for epigenetic transcription activation. Component of the NuA4 histone acetyltransferase complex which is responsible for acetylation of nucleosomal histones H4 and H2A. Plays a central role in MYC transcription activation, and also participates in cell transformation by MYC. Required for p53/TP53-, E2F1- and E2F4-mediated transcription activation. Also involved in transcription activation mediated by the adenovirus E1A, a viral oncoprotein that deregulates transcription of key genes. Probably acts by linking transcription factors such as E1A, MYC or E2F1 to HAT complexes such as STAGA thereby allowing transcription activation. Probably not required in the steps following histone acetylation in processes of transcription activation. May be required for the mitotic checkpoint and normal cell cycle progression. Component of a SWR1-like complex that specifically mediates the removal of histone H2A.Z/H2AFZ from the nucleosome.